Olmutinib
KEGG drug group DG02916

Members
- D10859  Olmutinib (USAN/INN)
- D11115  Olmutinib hydrochloride (USAN)

Comment
- Antineoplastic
- ATC code: L01EB06
